Reaction: Phosphoenolpyruvate <-> 3-Phosphonopyruvate (SABIO-RK)
Pathways: Biosynthesis of secondary metabolites; Biosynthesis of various secondary metabolites - part 2; Metabolic pathways; Microbial metabolism in diverse environments; Phosphonate and phosphinate metabolism
KEGG Reaction: R00661